Olfr414 (MGI:MGI:3030248)
GO-CAM causal activity model. Organism: Mus musculus.

Annotated activities:
- Or6p1 acts causally upstream of or within G protein-coupled receptor signaling pathway [PMID 14611657]
- Or6p1 acts causally upstream of or within sensory perception of smell [PMID 14611657]
- Or6p1 has olfactory receptor activity [PMID 14611657]
Other statements:
- Or6p1 (located in membrane) [PMID 14611657]